UDP-D-galactose biosynthesis (PWY-7344)

Organism: Pseudomonas aeruginosa PAO1
Source: PAMDB

Proteins:
UDP-glucose 4-epimerase (galE, PA1384)

Metabolites:
UDP-α-D-glucose; UDP-α-D-galactose